A KEGG ortholog group

## Functional classification
- KEGG Orthology (KO) > Not Included in Pathway or Brite > Unclassified: genetic information processing > Protein processing

The ortholog described above: cytochrome c biogenesis protein
KEGG ortholog K07399
Symbol: resB, ccs1

## Genes in model organisms
- Arabidopsis thaliana (thale cress): AT1G49380
- Bacillus subtilis subsp. subtilis 168: resB
- Oryza sativa japonica (Japanese rice): CCS1
- Mycobacterium tuberculosis H37Rv: Rv0528
- Synechocystis sp. PCC 6803: ycf44

## Cross-references
- COG: COG1333

## References
- Le Brun NE et al. Genes required for cytochrome c synthesis in Bacillus subtilis. Mol Microbiol 36:638-50 (2000) doi:10.1046/j.1365-2958.2000.01883.x
- Dreyfuss BW et al. Functional analysis of a divergent system II protein, Ccs1, involved in c-type cytochrome biogenesis. J Biol Chem 278:2604-13 (2003) doi:10.1074/jbc.M208652200
